Nlgn3 (MGI:MGI:2444609)
GO-CAM causal activity model. Organism: Mus musculus.

Annotated activities:
- Nlgn3 acts causally upstream of or within social behavior [PMID 17823315]
- Nlgn3 acts causally upstream of or within regulation of respiratory gaseous exchange by nervous system process [PMID 16982420]
- Nlgn3 acts causally upstream of or within oligodendrocyte differentiation [PMID 19139271]
- Nlgn3 acts causally upstream of or within inhibitory postsynaptic potential [PMID 17823315]
- Nlgn3 acts causally upstream of or within visual learning [PMID 17823315]
- Nlgn3 acts causally upstream of or within modulation of chemical synaptic transmission [PMID 16982420]
- Nlgn3 acts causally upstream of or within synapse organization [PMID 21788371]
Other statements:
- Nlgn3 (located in synapse) [PMID 15681343]